sodium arsenite (part 30 of 66)
Homo sapiens, Comparative Toxicogenomics Database, MeSH C017947

- p38alpha inhibitor CMPD1 promotes the reaction [sodium arsenite results in increased phosphorylation of MAPK3 protein] (PMID 12547826)
- PTEN protein affects the reaction [MIR21 mRNA affects the reaction [sodium arsenite results in increased phosphorylation of MAPK3 protein]] (PMID 27107786)
- PTEN protein affects the reaction [sodium arsenite results in increased phosphorylation of MAPK3 protein] (PMID 27107786)
- reparixin inhibits the reaction [[sodium arsenite results in increased abundance of Arsenic] which results in increased phosphorylation of MAPK3 protein] (PMID 33396024)
- RTKI cpd inhibits the reaction [sodium arsenite results in increased phosphorylation of and results in increased activity of MAPK3 protein] (PMID 15504454, 27071941)
- RTKI cpd inhibits the reaction [sodium arsenite results in increased phosphorylation of MAPK3 protein] (PMID 28974440, 35850069)
- SB 203580 promotes the reaction [sodium arsenite results in increased phosphorylation of MAPK3 protein] (PMID 12547826)
- SOCS3 protein inhibits the reaction [Benzo(a)pyrene promotes the reaction [[sodium arsenite results in increased abundance of Arsenic] which results in increased phosphorylation of MAPK3 protein]] (PMID 32062438)
- SOCS3 protein inhibits the reaction [[sodium arsenite results in increased abundance of Arsenic] promotes the reaction [Benzo(a)pyrene results in increased phosphorylation of MAPK3 protein]] (PMID 32062438)
- sodium arsenite inhibits the reaction [Estradiol results in increased phosphorylation of and results in increased activity of MAPK3 protein] (PMID 27071941)
- sodium arsenite promotes the reaction [Adenosine Triphosphate results in increased phosphorylation of MAPK3 protein] (PMID 26104857)
- sodium arsenite promotes the reaction [Estradiol results in increased phosphorylation of MAPK3 protein] (PMID 25728338)
- [sodium arsenite results in increased abundance of Arsenic] promotes the reaction [Benzo(a)pyrene results in increased phosphorylation of MAPK3 protein] (PMID 32062438)
- [sodium arsenite results in increased abundance of Arsenic] which results in increased phosphorylation of MAPK3 protein (PMID 32062438, 32645460, 33396024)
- [sodium arsenite results in increased abundance of arsenite] which results in increased phosphorylation of MAPK3 protein (PMID 32076005)
- sodium arsenite results in increased activity of and results in increased phosphorylation of MAPK3 protein (PMID 21954225)
- sodium arsenite results in increased expression of and results in increased phosphorylation of and results in increased activity of MAPK3 protein (PMID 19577553)
- sodium arsenite results in increased expression of and results in increased phosphorylation of MAPK3 protein (PMID 25804888)
- sodium arsenite results in increased phosphorylation of and results in increased activity of MAPK3 protein (PMID 10564177, 11322385, 11723127)
- SU 6656 inhibits the reaction [sodium arsenite results in increased phosphorylation of and results in increased activity of MAPK3 protein] (PMID 15504454)
- tetramethylpyrazine inhibits the reaction [sodium arsenite results in increased phosphorylation of MAPK3 protein] (PMID 26404762)
- [TNF protein co-treated with sodium arsenite] results in increased phosphorylation of MAPK3 protein (PMID 29479036)
- U 0126 inhibits the reaction [sodium arsenite results in increased expression of and results in increased phosphorylation of and results in increased activity of MAPK3 protein] (PMID 19577553)
- U 0126 inhibits the reaction [sodium arsenite results in increased phosphorylation of MAPK3 protein] (PMID 12547826, 22354777, 25728338)
- [sodium arsenite co-treated with Cadmium Chloride co-treated with chromic oxide co-treated with chromous chloride co-treated with lead acetate] results in decreased expression of MAPK4 mRNA (PMID 12634122)
- [[sodium arsenite results in increased abundance of Arsenic] co-treated with [manganese chloride results in increased abundance of Manganese]] results in increased expression of MAPK6 mRNA (PMID 39836092)
- [sodium arsenite results in increased abundance of Arsenic] which results in increased expression of MAPK6 mRNA (PMID 39836092)
- Acetylcysteine inhibits the reaction [sodium arsenite results in increased phosphorylation of MAPK8 protein] (PMID 34861471)
- MAPK8 protein promotes the reaction [sodium arsenite results in increased phosphorylation of RB1 protein] (PMID 21726611)
- MAPK8 protein results in increased susceptibility to sodium arsenite (PMID 21726611)
- sodium arsenite promotes the reaction [MAPK8 protein binds to MAPK9 protein binds to TP53 protein modified form] (PMID 22706169)
- tetramethylpyrazine inhibits the reaction [sodium arsenite results in increased phosphorylation of MAPK8 protein] (PMID 26404762)
- [sodium arsenite co-treated with Cadmium Chloride co-treated with chromic oxide co-treated with chromous chloride co-treated with lead acetate] results in decreased expression of MAPK9 mRNA (PMID 12634122)
- tetramethylpyrazine inhibits the reaction [sodium arsenite results in increased phosphorylation of MAPK9 protein] (PMID 26404762)
- SB 203580 inhibits the reaction [sodium arsenite results in increased activity of MAPKAPK2 protein] (PMID 12547826)
- SB 203580 inhibits the reaction [sodium arsenite results in increased phosphorylation of and results in increased activity of MAPKAPK2 protein] (PMID 18476811)
- SB 203580 inhibits the reaction [sodium arsenite results in increased phosphorylation of MAPKAPK2 protein] (PMID 15362974)
- sodium arsenite results in increased phosphorylation of and results in increased activity of MAPKAPK2 protein (PMID 18476811)
- SB 203580 inhibits the reaction [sodium arsenite results in increased activity of MAPKAPK3 protein] (PMID 12547826)
- [[sodium arsenite results in increased abundance of Arsenic] co-treated with [manganese chloride results in increased abundance of Manganese]] results in decreased expression of MAPKBP1 mRNA (PMID 39836092)
- [sodium arsenite results in increased abundance of Arsenic] which results in decreased expression of MAPKBP1 mRNA (PMID 39836092)
- [sodium arsenite co-treated with lead acetate] results in decreased expression of MAPRE2 protein (PMID 38072110)
- [[sodium arsenite results in increased abundance of Arsenic] co-treated with [manganese chloride results in increased abundance of Manganese]] results in increased expression of MAPRE3 mRNA (PMID 39836092)
- [sodium arsenite results in increased abundance of Arsenic] which results in decreased expression of MARVELD1 mRNA (PMID 39836092)
- [sodium arsenite results in increased abundance of Arsenic] which results in increased expression of MARVELD3 mRNA (PMID 39836092)
- [sodium arsenite results in increased abundance of Arsenic] which results in decreased expression of MAS1 mRNA (PMID 36669534)
- [sodium arsenite results in increased abundance of Arsenic] which results in decreased expression of MAS1 protein (PMID 36669534)
- [[sodium arsenite results in increased abundance of Arsenic] co-treated with [manganese chloride results in increased abundance of Manganese]] results in decreased expression of MAST2 mRNA (PMID 39836092)
- [sodium arsenite results in increased abundance of Arsenic] which results in decreased expression of MAST2 mRNA (PMID 39836092)
- [sodium arsenite co-treated with Cadmium Chloride co-treated with chromic oxide co-treated with chromous chloride co-treated with lead acetate] results in decreased expression of MATK mRNA (PMID 12634122)
- [sodium arsenite co-treated with monoisoamyl-2,3-dimercaptosuccinate] results in decreased expression of MATN1 mRNA (PMID 19615344)
- [[sodium arsenite results in increased abundance of Arsenic] co-treated with [manganese chloride results in increased abundance of Manganese]] results in decreased expression of MATN2 mRNA (PMID 39836092)
- [sodium arsenite results in increased abundance of Arsenic] which results in decreased expression of MATN2 mRNA (PMID 39836092)
- [[sodium arsenite results in increased abundance of Arsenic] co-treated with [manganese chloride results in increased abundance of Manganese]] results in decreased expression of MATN3 mRNA (PMID 39836092)
- [sodium arsenite results in increased abundance of Arsenic] which results in decreased expression of MATN3 mRNA (PMID 39836092)
- [[sodium arsenite results in increased abundance of Arsenic] co-treated with [manganese chloride results in increased abundance of Manganese]] results in increased expression of MAU2 mRNA (PMID 39836092)
- [sodium arsenite results in increased abundance of Arsenic] which results in increased expression of MAU2 mRNA (PMID 39836092)
- [[sodium arsenite results in increased abundance of Arsenic] co-treated with [manganese chloride results in increased abundance of Manganese]] results in increased expression of MAX mRNA (PMID 39836092)
- [PRMT1 mutant form co-treated with sodium arsenite] results in increased expression of MB mRNA (PMID 23699174)
- Estradiol inhibits the reaction [sodium arsenite results in increased expression of MBD1 mRNA] (PMID 22952798)
- [sodium arsenite co-treated with Tretinoin] results in decreased expression of MBD1 protein (PMID 39571964)
- [Estradiol co-treated with [sodium arsenite results in increased abundance of Arsenic]] results in increased methylation of MBD4 promoter (PMID 35747940)
- Estradiol promotes the reaction [sodium arsenite results in decreased expression of MBD4 protein] (PMID 22952798)
- sodium arsenite promotes the reaction [Estradiol results in decreased expression of MBD4 mRNA] (PMID 22952798)
- sodium arsenite promotes the reaction [Estradiol results in decreased expression of MBD4 protein] (PMID 22952798)
- [sodium arsenite results in increased abundance of Arsenic] which results in increased methylation of MBD4 promoter (PMID 35747940)
- [sodium arsenite results in increased abundance of Arsenic] which results in increased expression of MBD5 mRNA (PMID 39836092)
- [sodium arsenite results in increased abundance of Arsenic] which results in increased expression of MBD6 mRNA (PMID 39836092)
- [[sodium arsenite results in increased abundance of Arsenic] co-treated with [manganese chloride results in increased abundance of Manganese]] results in increased expression of MBIP mRNA (PMID 39836092)
- [[sodium arsenite results in increased abundance of Arsenic] co-treated with [manganese chloride results in increased abundance of Manganese]] results in decreased expression of MBNL2 mRNA (PMID 39836092)
- [sodium arsenite results in increased abundance of Arsenic] which results in decreased expression of MBNL2 mRNA (PMID 39836092)
- [[sodium arsenite results in increased abundance of Arsenic] co-treated with [manganese chloride results in increased abundance of Manganese]] results in decreased expression of MBOAT1 mRNA (PMID 39836092)
- [sodium arsenite results in increased abundance of Arsenic] which results in decreased expression of MBOAT1 mRNA (PMID 39836092)
- [sodium arsenite co-treated with Tretinoin] results in increased expression of MBOAT7 protein (PMID 39571964)
- [sodium arsenite results in increased abundance of Arsenic] which results in increased expression of MBOAT7 mRNA (PMID 39836092)
- [sodium arsenite co-treated with Cadmium Chloride co-treated with chromic oxide co-treated with chromous chloride co-treated with lead acetate] results in decreased expression of MCC mRNA (PMID 12634122)
- [sodium arsenite results in increased abundance of Arsenic] which results in increased expression of MCCC1 mRNA (PMID 39836092)
- [[sodium arsenite results in increased abundance of Arsenic] co-treated with [manganese chloride results in increased abundance of Manganese]] results in increased expression of MCCC2 mRNA (PMID 39836092)
- [sodium arsenite results in increased abundance of Arsenic] which results in increased expression of MCCC2 mRNA (PMID 39836092)
- [sodium arsenite co-treated with Cadmium Chloride co-treated with chromic oxide co-treated with chromous chloride co-treated with lead acetate] results in decreased expression of MCF2 mRNA (PMID 12634122)
- [[sodium arsenite results in increased abundance of Arsenic] co-treated with [manganese chloride results in increased abundance of Manganese]] results in increased expression of MCFD2 mRNA (PMID 39836092)
- [sodium arsenite results in increased abundance of Arsenic] which results in increased expression of MCFD2 mRNA (PMID 39836092)
- benzyloxycarbonylleucyl-leucyl-leucine aldehyde inhibits the reaction [Sirolimus inhibits the reaction [[[sodium arsenite results in increased abundance of Arsenic] which co-treated with Benzo(a)pyrene] results in increased expression of MCL1 protein]] (PMID 32802178)
- benzyloxycarbonylleucyl-leucyl-leucine aldehyde inhibits the reaction [USP7 protein affects the reaction [[[sodium arsenite results in increased abundance of Arsenic] which co-treated with Benzo(a)pyrene] results in increased expression of MCL1 protein]] (PMID 32802178)
- benzyloxycarbonylleucyl-leucyl-leucine aldehyde inhibits the reaction [Wortmannin inhibits the reaction [[[sodium arsenite results in increased abundance of Arsenic] which co-treated with Benzo(a)pyrene] results in increased expression of MCL1 protein]] (PMID 32802178)
- MCL1 protein affects the reaction [[[ABT-737 co-treated with Benzo(a)pyrene] co-treated with [sodium arsenite results in increased abundance of Arsenic]] results in decreased cleavage of PARP1 protein] (PMID 32802178)
- MCL1 protein inhibits the reaction [Sirolimus inhibits the reaction [[[ABT-737 co-treated with Benzo(a)pyrene] co-treated with [sodium arsenite results in increased abundance of Arsenic]] results in decreased cleavage of PARP1 protein]] (PMID 32802178)
- MCL1 protein inhibits the reaction [Wortmannin inhibits the reaction [[[ABT-737 co-treated with Benzo(a)pyrene] co-treated with [sodium arsenite results in increased abundance of Arsenic]] results in decreased cleavage of PARP1 protein]] (PMID 32802178)
- MCL1 protein promotes the reaction [[[ABT-737 co-treated with Benzo(a)pyrene] co-treated with [sodium arsenite results in increased abundance of Arsenic]] results in decreased cleavage of PARP1 protein] (PMID 32802178)
- NFE2L2 protein affects the reaction [sodium arsenite results in increased expression of MCL1 protein] (PMID 33261869)
- Sirolimus inhibits the reaction [[[sodium arsenite results in increased abundance of Arsenic] which co-treated with Benzo(a)pyrene] results in increased stability of and results in decreased ubiquitination of MCL1 protein] (PMID 32802178)
- [[sodium arsenite results in increased abundance of Arsenic] which co-treated with Benzo(a)pyrene] results in increased expression of MCL1 protein (PMID 32802178)
- [[sodium arsenite results in increased abundance of Arsenic] which co-treated with Benzo(a)pyrene] results in increased stability of and results in decreased ubiquitination of MCL1 protein (PMID 32802178)
- USP7 protein affects the reaction [[[sodium arsenite results in increased abundance of Arsenic] which co-treated with Benzo(a)pyrene] results in increased expression of and results in decreased ubiquitination of MCL1 protein] (PMID 32802178)
- Wortmannin inhibits the reaction [[[sodium arsenite results in increased abundance of Arsenic] which co-treated with Benzo(a)pyrene] results in increased expression of MCL1 protein] (PMID 32802178)
- Wortmannin inhibits the reaction [[[sodium arsenite results in increased abundance of Arsenic] which co-treated with Benzo(a)pyrene] results in increased stability of and results in decreased ubiquitination of MCL1 protein] (PMID 32802178)
- [sodium arsenite co-treated with Tretinoin] results in decreased expression of MCM2 protein (PMID 39571964)
- [sodium arsenite results in increased abundance of Arsenic] which results in decreased expression of MCM3 mRNA (PMID 39836092)
- [sodium arsenite co-treated with Tretinoin] results in decreased expression of MCM5 protein (PMID 39571964)
- [[sodium arsenite results in increased abundance of Arsenic] co-treated with [manganese chloride results in increased abundance of Manganese]] results in decreased expression of MCM7 mRNA (PMID 39836092)
- [sodium arsenite results in increased abundance of Arsenic] which results in decreased expression of MCM7 mRNA (PMID 39836092)
- [sodium arsenite results in increased abundance of Arsenic] which results in decreased expression of MCMBP mRNA (PMID 39836092)
- [sodium arsenite results in increased abundance of Arsenic] which results in decreased expression of MCOLN1 mRNA (PMID 39836092)
- [sodium arsenite results in increased abundance of Arsenic] which results in decreased expression of MCU mRNA (PMID 39836092)
- [[sodium arsenite results in increased abundance of Arsenic] co-treated with [manganese chloride results in increased abundance of Manganese]] results in increased expression of MCUR1 mRNA (PMID 39836092)
- sodium arsenite results in decreased expression of and affects the splicing of MDGA2 mRNA (PMID 25879800)
- [sodium arsenite co-treated with lead acetate] results in increased expression of MDH2 protein (PMID 38072110)
- [[sodium arsenite results in increased abundance of Arsenic] co-treated with [manganese chloride results in increased abundance of Manganese]] results in decreased expression of MDM1 mRNA (PMID 39836092)
- 2-(2-amino-3-methoxyphenyl)-4H-1-benzopyran-4-one inhibits the reaction [sodium arsenite results in increased expression of MDM2 protein] (PMID 28785074)
- [sodium arsenite co-treated with monomethylarsonic acid co-treated with Cacodylic Acid] affects the expression of MDM2 mRNA (PMID 23192986)
- [sodium arsenite results in increased abundance of Arsenic] which results in decreased expression of MDM2 mRNA (PMID 39836092)
- TP53 protein mutant form inhibits the reaction [sodium arsenite results in increased expression of MDM2 mRNA] (PMID 28785074)
- TP53 protein promotes the reaction [sodium arsenite results in increased expression of MDM2 protein] (PMID 20375080)
- [[sodium arsenite results in increased abundance of Arsenic] co-treated with [manganese chloride results in increased abundance of Manganese]] results in increased expression of ME1 mRNA (PMID 39836092)
- [sodium arsenite results in increased abundance of Arsenic] which results in increased expression of ME1 mRNA (PMID 39836092)
- [Estradiol co-treated with sodium arsenite] results in decreased expression of MECP2 mRNA (PMID 22952798)
- [[sodium arsenite results in increased abundance of Arsenic] co-treated with [manganese chloride results in increased abundance of Manganese]] results in decreased expression of MED12 mRNA (PMID 39836092)
- [sodium arsenite results in increased abundance of Arsenic] which results in decreased expression of MED12 mRNA (PMID 39836092)
- [[sodium arsenite results in increased abundance of Arsenic] co-treated with [manganese chloride results in increased abundance of Manganese]] results in decreased expression of MED12L mRNA (PMID 39836092)
- [sodium arsenite results in increased abundance of Arsenic] which results in decreased expression of MED12L mRNA (PMID 39836092)
- [[sodium arsenite results in increased abundance of Arsenic] co-treated with [manganese chloride results in increased abundance of Manganese]] results in decreased expression of MED13L mRNA (PMID 39836092)
- [sodium arsenite results in increased abundance of Arsenic] which results in decreased expression of MED13L mRNA (PMID 39836092)
- [[sodium arsenite results in increased abundance of Arsenic] co-treated with [manganese chloride results in increased abundance of Manganese]] results in decreased expression of MED16 mRNA (PMID 39836092)
- [sodium arsenite results in increased abundance of Arsenic] which results in decreased expression of MED18 mRNA (PMID 39836092)
- [sodium arsenite results in increased abundance of Arsenic] which results in increased expression of MED19 mRNA (PMID 39836092)
- [sodium arsenite results in increased abundance of Arsenic] which results in increased expression of MED21 mRNA (PMID 39836092)
- [sodium arsenite results in increased abundance of Arsenic] which results in decreased expression of MED8 mRNA (PMID 39836092)
- [sodium arsenite results in increased abundance of Arsenic] which results in increased expression of MED9 mRNA (PMID 39836092)
- [[sodium arsenite results in increased abundance of Arsenic] co-treated with [manganese chloride results in increased abundance of Manganese]] results in increased expression of MEF2D mRNA (PMID 39836092)
- [sodium arsenite results in increased abundance of Arsenic] which results in increased expression of MEF2D mRNA (PMID 39836092)
- [[sodium arsenite results in increased abundance of Arsenic] co-treated with [manganese chloride results in increased abundance of Manganese]] results in decreased expression of MEIS1 mRNA (PMID 39836092)
- [sodium arsenite results in increased abundance of Arsenic] which results in decreased expression of MEIS1 mRNA (PMID 39836092)
- [sodium arsenite results in increased abundance of Arsenic] which results in decreased expression of MEIS2 mRNA (PMID 39836092)
- [sodium arsenite results in increased abundance of Arsenic] which results in decreased expression of MELTF mRNA (PMID 39836092)
- [[sodium arsenite results in increased abundance of Arsenic] co-treated with [manganese chloride results in increased abundance of Manganese]] results in decreased expression of MEST mRNA (PMID 39836092)
- [sodium arsenite results in increased abundance of Arsenic] which results in decreased expression of MEST mRNA (PMID 39836092)
- [[sodium arsenite results in increased abundance of Arsenic] co-treated with [manganese chloride results in increased abundance of Manganese]] results in decreased expression of MET mRNA (PMID 39836092)
- [sodium arsenite results in increased abundance of Arsenic] which results in decreased expression of MET mRNA (PMID 39836092)
- sodium arsenite inhibits the reaction [METAP1 protein binds to Ribonucleotides] (PMID 30528433)
- Acetylcysteine inhibits the reaction [sodium arsenite results in increased expression of METTL14 mRNA] (PMID 31004932)
- Acetylcysteine inhibits the reaction [sodium arsenite results in increased expression of METTL14 protein] (PMID 31004932)
- [[sodium arsenite results in increased abundance of Arsenic] co-treated with [manganese chloride results in increased abundance of Manganese]] results in decreased expression of METTL15 mRNA (PMID 39836092)
- [sodium arsenite results in increased abundance of Arsenic] which results in decreased expression of METTL15 mRNA (PMID 39836092)
- [sodium arsenite results in increased abundance of Arsenic] which results in decreased expression of METTL17 mRNA (PMID 39836092)
- [[sodium arsenite results in increased abundance of Arsenic] co-treated with [manganese chloride results in increased abundance of Manganese]] results in decreased expression of METTL23 mRNA (PMID 39836092)
- [sodium arsenite results in increased abundance of Arsenic] which results in decreased expression of METTL23 mRNA (PMID 39836092)
- Acetylcysteine inhibits the reaction [sodium arsenite results in increased expression of METTL3 mRNA] (PMID 31004932)
- METTL3 protein affects the reaction [sodium arsenite results in decreased expression of MIR3147 mRNA] (PMID 37061066)
- METTL3 protein affects the reaction [sodium arsenite results in decreased expression of MIR373 mRNA] (PMID 37061066)
- METTL3 protein affects the reaction [sodium arsenite results in decreased expression of MIR429 mRNA] (PMID 37061066)
- METTL3 protein affects the reaction [sodium arsenite results in decreased expression of SOCS3 protein] (PMID 36368553)
- METTL3 protein affects the reaction [sodium arsenite results in increased expression of PDK1 protein] (PMID 37061066)
- METTL3 protein affects the reaction [sodium arsenite results in increased expression of RPL18 protein] (PMID 37061066)
- METTL3 protein affects the reaction [sodium arsenite results in increased expression of RPS3A mRNA] (PMID 37061066)
- METTL3 protein affects the reaction [sodium arsenite results in increased expression of RPS3A protein] (PMID 37061066)
- METTL3 protein affects the reaction [sodium arsenite results in increased expression of SNHG29 mRNA] (PMID 37061066)
- METTL3 protein affects the reaction [sodium arsenite results in increased methylation of RPL18 mRNA] (PMID 37061066)
- METTL3 protein affects the reaction [sodium arsenite results in increased methylation of RPS21 mRNA] (PMID 37061066)
- METTL3 protein affects the reaction [sodium arsenite results in increased methylation of RPS3A 3' UTR] (PMID 37061066)
- METTL3 protein affects the reaction [sodium arsenite results in increased methylation of UBA52 3' UTR] (PMID 37061066)
- METTL3 protein affects the reaction [sodium arsenite results in increased phosphorylation of and affects the localization of STAT3 protein] (PMID 36368553)
- METTL3 protein promotes the reaction [[sodium arsenite co-treated with Benzo(a)pyrene] results in increased expression of NANOG protein] (PMID 37972769)
- METTL3 protein promotes the reaction [[sodium arsenite co-treated with Benzo(a)pyrene] results in increased expression of POU5F1 protein] (PMID 37972769)
- METTL3 protein promotes the reaction [sodium arsenite results in decreased expression of SOCS3 protein] (PMID 36368553)
- METTL3 protein promotes the reaction [sodium arsenite results in increased expression of and results in increased activity of METTL3 protein] (PMID 36368553)
- METTL3 protein promotes the reaction [sodium arsenite results in increased expression of METTL3 mRNA] (PMID 36368553, 36368553)
- METTL3 protein promotes the reaction [sodium arsenite results in increased methylation of SOCS3 mRNA] (PMID 36368553)
- METTL3 protein promotes the reaction [sodium arsenite results in increased phosphorylation of STAT3 protein] (PMID 36368553)
- SOCS3 protein affects the reaction [METTL3 protein affects the reaction [sodium arsenite results in increased phosphorylation of and affects the localization of STAT3 protein]] (PMID 36368553)
- [sodium arsenite co-treated with Benzo(a)pyrene] results in increased expression of METTL3 protein (PMID 37972769)
- sodium arsenite promotes the reaction [METTL3 protein binds to PDPK1 mRNA] (PMID 36444808)
- sodium arsenite promotes the reaction [METTL3 protein binds to PHLPP2 mRNA] (PMID 36444808)
- sodium arsenite results in increased expression of and results in increased activity of METTL3 protein (PMID 36368553)
- stattic inhibits the reaction [METTL3 protein promotes the reaction [sodium arsenite results in increased phosphorylation of STAT3 protein]] (PMID 36368553)
- YTHDF2 protein affects the reaction [METTL3 protein affects the reaction [sodium arsenite results in decreased expression of SOCS3 protein]] (PMID 36368553)
- [[sodium arsenite results in increased abundance of Arsenic] co-treated with [manganese chloride results in increased abundance of Manganese]] results in increased expression of METTL5 mRNA (PMID 39836092)
- [sodium arsenite results in increased abundance of Arsenic] which results in increased expression of METTL5 mRNA (PMID 39836092)
- [sodium arsenite results in increased abundance of Arsenic] which results in increased expression of METTL6 mRNA (PMID 39836092)
- [[sodium arsenite results in increased abundance of Arsenic] co-treated with [manganese chloride results in increased abundance of Manganese]] results in increased expression of MFAP3 mRNA (PMID 39836092)
- sodium arsenite results in decreased expression of and affects the splicing of MFAP5 mRNA (PMID 25879800)
- [sodium arsenite results in increased abundance of Arsenic] which results in decreased expression of MFAP5 mRNA (PMID 39836092)
- [sodium arsenite results in increased abundance of Arsenic] which results in increased expression of MFF mRNA (PMID 39836092)
- [[sodium arsenite results in increased abundance of Arsenic] co-treated with [manganese chloride results in increased abundance of Manganese]] results in decreased expression of MFGE8 mRNA (PMID 39836092)
- [sodium arsenite results in increased abundance of Arsenic] which results in decreased expression of MFGE8 mRNA (PMID 39836092)
- [[sodium arsenite results in increased abundance of Arsenic] co-treated with [manganese chloride results in increased abundance of Manganese]] results in decreased expression of MFHAS1 mRNA (PMID 39836092)
- [sodium arsenite results in increased abundance of Arsenic] which results in decreased expression of MFHAS1 mRNA (PMID 39836092)
- MFN2 protein affects the reaction [sodium arsenite results in increased expression of PTGS2 protein] (PMID 32593899)
- MFN2 protein affects the reaction [sodium arsenite results in increased expression of TNF protein] (PMID 32593899)
- [[sodium arsenite results in increased abundance of Arsenic] co-treated with [manganese chloride results in increased abundance of Manganese]] results in decreased expression of MFSD11 mRNA (PMID 39836092)
- [sodium arsenite results in increased abundance of Arsenic] which results in decreased expression of MFSD11 mRNA (PMID 39836092)
- [[sodium arsenite results in increased abundance of Arsenic] co-treated with [manganese chloride results in increased abundance of Manganese]] results in increased expression of MFSD2A mRNA (PMID 39836092)
- [sodium arsenite results in increased abundance of Arsenic] which results in increased expression of MFSD2A mRNA (PMID 39836092)
- [[sodium arsenite results in increased abundance of Arsenic] co-treated with [manganese chloride results in increased abundance of Manganese]] results in decreased expression of MFSD6 mRNA (PMID 39836092)
- [sodium arsenite results in increased abundance of Arsenic] which results in decreased expression of MFSD6 mRNA (PMID 39836092)
- [[sodium arsenite results in increased abundance of Arsenic] co-treated with [manganese chloride results in increased abundance of Manganese]] results in decreased expression of MGARP mRNA (PMID 39836092)
